# Rasmussen encephalitis
KEGG disease H01812
Also called: Rasmussen syndrome
Category: Immune system disease; Nervous system disease

Rasmussen encephalitis is a rare chronic neurological disorder, characterised by unilateral inflammation of the cerebral cortex, drug-resistant epilepsy, and progressive neurological and cognitive deterioration. It predominantly affects children, with the onset in adults having a milder course. Infection occurring around two weeks prior to onset is observed in 38% of the patients. There is evidence of autoimmune involvement in the pathogenesis. The immunopathology of this disease is attributed mainly to activated cytotoxic T cells. It has been reported that genetic variations of immunoregulatory genes associated with Rasmussen syndrome.

Genes:
- CTLA4 (polymorphism) (cytotoxic T-lymphocyte associated protein 4)
- PDCD1 (polymorphism) (programmed cell death 1)

Pathways:
- T cell receptor signaling pathway (hsa04660)

Classification:
- Human diseases > Immune system diseases > Other immune system diseases
- Human diseases > Nervous system diseases > Other nervous and sensory system diseases
- Human diseases in ICD-11 classification > 08 Diseases of the nervous system > Epilepsy or seizures > 8A62  Epileptic encephalopathies

Cross-references:
- ICD-11: 8A62.Y
- ICD-10: G04.8
- MeSH: D004660

References:
- Varadkar S et al. Rasmussen's encephalitis: clinical features, pathobiology, and treatment advances. Lancet Neurol 13:195-205 (2014) doi:10.1016/S1474-4422(13)70260-6
- Quesada CM et al. Rasmussen encephalitis with ipsilateral brain stem involvement in an adult patient. BMJ Case Rep 2009:bcr08.2008.0648 (2009) doi:10.1136/bcr.08.2008.0648
- Bien CG and Schramm J. Treatment of Rasmussen encephalitis half a century after its initial description: promising prospects and a dilemma. Epilepsy Res 86:101-12 (2009) PMID:19615863 [drug]
- Takahashi Y et al. Genetic variations of immunoregulatory genes associated with Rasmussen syndrome. Epilepsy Res 107:238-43 (2013) doi:10.1016/j.eplepsyres.2013.09.004
- Mantegazza R et al. Antibodies against GluR3 peptides are not specific for Rasmussen's encephalitis but are also present in epilepsy patients with severe, early onset disease and intractable seizures. J Neuroimmunol 131:179-85 (2002) PMID:12458050 [marker]
